MicroRNA-146a and microRNA-146b-5p can potentially negatively regulate the inflammatory response of the retinal pigment epithelium
Differential regulation of microRNA-146a and microRNA-146b-5p in human retinal pigment epithelial cells by interleukin-1β, tumor necrosis factor-α, and interferon-γ. R. Krishnan Kutty, et al. Mol Vis. 2013;19:737-750. PMC3626297, Figure 12

MicroRNA-146a and microRNA-146b-5p can potentially negatively regulate the inflammatory response of the retinal pigment epithelium. The schematic diagram shows that the retinal pigment epithelial (RPE) cells respond to the proinflammatory cytokines interleukin-1β (IL-1β), tumor necrosis factor-α (TNF-α), and interferon-γ (IFN-γ) by increasing the expression of inflammatory response genes. IL-1β and TNF-α regulate the gene expression by binding to specific cell surface receptors and thereby activating the nuclear factor (NF)-κB signaling pathway. Interleukin-1-receptor-associated kinase-1 (IRAK1) and TNF receptor associated factor 6 (TRAF6) are known modulators of the NF-κB pathway. IFN-γ alters gene expression by interacting with its cell surface receptors and then activating the Janus kinase (JAK)/signal transducer and activator of transcription (STAT) signal transduction pathway. The activation of NF-κB and JAK/STAT pathways by the proinflammatory cytokines can also cause an increase in the expression of miR-146a and miR-146b-5p in the RPE cells. Both miRNAs can then act as negative feedback regulators of the inflammatory response by targeting IRAK-1 or other modulators of the NF-κB or JAK/STAT signal transduction pathways for translational repression.
